Reaction: H2O + N-Benzoyl-L-arginine <-> NH3 + N-Benzoyl-L-citrulline (SABIO-RK)
MetaNetX Reaction: MNXR172394

Porphyromonas gingivalis: protein-arginine deiminase (EC 3.5.3.15), PG_1424 (Q9RQJ2). Source: Purification, characterization, and sequence analysis of a potential virulence factor from Porphyromonas gingivalis, peptidylarginine deiminase (PMID 10377098).
  - N-Benzoyl-L-arginine + H2O => N-Benzoyl-L-citrulline + NH3; cofactor Riboflavin-5-phosphate, FAD; pH 8, 37 °C; concentration(Riboflavin-5-phosphate) 2.5e-05 M, concentration(FAD) 2.5e-05 M, Km(N-Benzoyl-L-arginine) 2.9e-06 M, Vmax/Km(N-Benzoyl-L-arginine) 0.5983 l g^-1 s^-1, Vmax 1.733e-06 mol s^-1 g^-1